Candidate Homo sapiens genes, from OCR of the figure and alias matching: SMAD2, SMAD3, SMAD4, NLRP3

Caption: The interference mechanisms of NO in fibrotic diseases. NO can reduce the amount of ROS by peroxynitrite formation and which subsequently attenuates the activation of the NF-κB signaling pathway to inhibit the expression of fibrosis and inflammatory-related genes. Moreover, NO can also downregulate the expression of TGF-β to attenuate its downstream signaling pathway.
Paper: Gasotransmitters: Potential Therapeutic Molecules of Fibrotic Diseases. Yingqing Chen, et al. Oxid Med Cell Longev. 2021;2021:3206982. PMC8478550, F2
Pathway figure: Gasotransmitters: Potential Therapeutic Molecules of Fibrotic Diseases
